MNXR107506: L-rhamnose pyranase

Reaction: L-rhamnopyranose (MNXM1364300) = L-rhamnofuranose (MNXM3040)
Mass and charge balanced.

The same reaction in each source database:
- KEGG R02438: L-Rhamnose <=> L-Rhamnofuranose
- MetaCyc RXN-12149 (L-rhamnose pyranase): L-rhamnopyranose <=> L-rhamnofuranose
- ModelSEED rxn01762 (R02438; L-rhamnose pyranase): L-Rhamnose = L-Rhamnofuranose
- ModelSEED rxn22467 (L-rhamnose pyranase; RXN-12149.c): L-Rhamnose = L-Rhamnofuranose
